Network: Regulation of GF-RTK-RAS-ERK signaling, SPRED and NF1
KEGG network element N01597, Homo sapiens
Type: Reference

Definition
(SPRED+NF1) -| RAS

Steps
1. (SPRED+NF1) ((SPRED1, SPRED2)+NF1) inhibits RAS (HRAS, KRAS, NRAS).

Genes
SPRED1; sprouty related EVH1 domain containing 1 (GeneID 161742)
SPRED2; sprouty related EVH1 domain containing 2 (GeneID 200734)
NF1; neurofibromin 1 (GeneID 4763)
HRAS; HRas proto-oncogene, GTPase (GeneID 3265)
KRAS; KRAS proto-oncogene, GTPase (GeneID 3845)
NRAS; NRAS proto-oncogene, GTPase (GeneID 4893)

Network maps
MAPK signaling (nt06526)

Pathways
MAPK signaling pathway (hsa04010)

References
Niogret C et al. SHP-2 in Lymphocytes' Cytokine and Inhibitory Receptor Signaling. Front Immunol 10:2468 (2019) doi:10.3389/fimmu.2019.02468
Tartaglia M et al. The molecular genetics of RASopathies: An update on novel disease genes and new disorders. Am J Med Genet C Semin Med Genet 190:425-439 (2022) doi:10.1002/ajmg.c.32012
